Koduru2022 - Lactobacillus plantarum JDM1 (BioModels MODEL2210190007): Other amino acid metabolism
Organism: Lactiplantibacillus plantarum JDM1
7 reactions and 6 genes.

- L-Alanine ⇌ D-Alanine in the cytosol. alanine racemase (EC 5.1.1.1), encoded by COBRAProtein88.
- 2 D-Alanine + ATP ⇌ ADP + D-Alanyl-D-alanine + H+ + Phosphate in the cytosol. D alanine D alanine ligase reversible (EC 6.3.2.4), encoded by COBRAProtein87.
- D-Alanine + ATP + D-Lactate ⇌ ADP + D-Alanyl-D-lactate + Phosphate in the cytosol. D-alanine-D-lactate ligase (reversible) (EC 6.1.2.1), encoded by COBRAProtein87.
- D-Glutamate ⇌ L-Glutamate in the cytosol. glutamate racemase (EC 5.1.1.3), encoded by COBRAProtein348.
- 2-Oxoglutarate + beta-Alanine ⇌ L-Glutamate + Malonate semialdehyde in the cytosol. 4-aminobutyrate aminotransferase (EC 2.6.1.19), encoded by COBRAProtein19.
- L-Alanine + ATP + UDP-N-acetylmuramate → ADP + H+ + Phosphate + UDP-N-acetylmuramoyl-L-alanine in the cytosol. UDP-N-acetylmuramoyl-L-alanine synthetase (EC 6.3.2.8), encoded by COBRAProtein726.
- ATP + D-Glutamate + UDP-N-acetylmuramoyl-L-alanine → ADP + H+ + Phosphate + UDP-N-acetylmuramoyl-L-alanyl-D-glutamate in the cytosol. UDP-N-acetylmuramoyl-L-alanyl-D-glutamate synthetase (EC 6.3.2.9), encoded by COBRAProtein725.